[1-(2-amino-7-methyl-4-oxo-7,8-dihydro-3H-pteridin-6-yl)]ethyl diphosphate (cpd32995) in ModelSEED biochemistry

formula C9H13N5O8P2, charge -2, mass 380.17; SMILES C[C@@H]1Nc2[nH]c(=N)[nH]c(=O)c2N=C1[C@@H](C)OP(=O)([O-])OP(=O)([O-])O; InChIKey PJDXUYNCNWFPCZ-IUYQGCFVSA-L

MetaCyc CPD-16954

Formed in:
- ATP + 2-amino-6-[1-hydroxyethyl]-7-methyl-7,8-dihydropterin <=> AMP + H+ + [1-(2-amino-7-methyl-4-oxo-7,8-dihydro-3H-pteridin-6-yl)]ethyl diphosphate (rxn45543)
Consumed in:
- 4-(beta-D-ribofuranosyl)aminobenzene-5'-phosphate + [1-(2-amino-7-methyl-4-oxo-7,8-dihydro-3H-pteridin-6-yl)]ethyl diphosphate => PPi + [1-(2-amino-7-methyl-4-oxo-7,8-dihydro-3H-pteridin-6-yl)]ethyl-4-(beta-D-ribofuranosyl)aminobenzene 5'-phosphate (rxn46822)